A pathway curated in 1 organisms.

Members:
- 6-phospho-beta-glucosidase (EC 3.2.1.86), 1 protein: 6-phospho-beta-D-glucosyl-(1->4)-D-glucose + H2O = D-glucose 6-phosphate + D-glucose

Pathway: beta-glucoside metabolism (carbohydrate metabolism).
